MTOR signaling pathway with potential contributions from GABA and Glu receptors
mTOR Inhibition Mitigates Molecular and Biochemical Alterations of Vigabatrin-Induced Visual Field Toxicity in Mice. Kara R. Vogel, et al. Pediatr Neurol. ;66:44-52.e1. PMC5866057, F1

The mTOR signaling pathway with potential contributions from GABA and Glu receptors. The mTOR pathway receives cues from many bioenergetics processes, encompassing hormones (insulin, AVP), tyrosine kinase receptors, PI3K, Ras/Mapk, AMPK (low energy), Akt, and amino acids, which signal to mTOR via Rag GTPases. The two distinct protein complexes mTORC1 (includes Raptor) and mTORC2 (includes Rictor) perform distinct effector roles for catalytic mTOR. These functions include suppression of autophagy, which has been linked to GABA elevations in numerous experimental model systems. Impaired autophagy can result in changes to cellular homeostasis and oxidative damage, as well as organelle and protein aggregate accumulation. VGB irreversibly inhibits the ABAT enzyme (also known as GABA-T) in the GABA degradation pathway leading to GABA accumulation. VGB application and resulting increase in GABA changes the neurotransmitter receptor landscape, including GABA and glu ionotropic and metabotropic receptors. VGB, vigabatrin; SSA, succinic semialdehyde; GABA, 4-aminobutyric acid; Glu, glutamate; Gln, glutamine; vGAT, vesicular GABA transporter; EAAT, excitatory amino acid transporter; mGluR, metabotropic glutamate receptor; NMDAR, glutamatergic N-methyl-D-aspartate receptor; GABAAR, ionotropic GABAA receptor; GABABR, metabotropic GABAB receptor; GAT1, GABA transporter 1; AVP, arginine vasopressin; TBP, TATA binding protein; Vegfa, vascular endothelial growth factor A; IGFBP3, insulin growth factor binding protein 3; IGF1, insulin growth factor 1; S6K, ribosomal S6 kinase; PI3K, phosphoinositide 3-kinase; PTEN, phosphate and tensin homolog; PDK1, pyruvate dehydrogenase kinase 1; PIP2 and PIP3, phosphatidyl inositol bisphosphate and phosphatidyl inositol (3,4,5) triphosphate, respectively; mTORC2, mechanistic target of rapamycin complex 2; RAS, rat sarcoma GTPase; Raf, rapidly accelerated fibrosarcoma kinase; MAPK, mitogen-activated protein kinase; MEK, mitogen-activated protein kinase kinase; PKC, protein kinase C; Snca, synuclein alpha; Akt, protein kinase B; C-SK3β, cytosolic serine kinase β3 subunit; BCL-2, B-cell lymphoma 2 apoptosis regulator; FOXO, forkhead box protein; αPKC, protein kinase C α subunit; HIF-1, hypoxia inducible factor 1; c-fos, protooncogene c-fos; PGC-1α, peroxisome proliferator–activated receptor gamma coactivator 1α; TSC1 and 2, tuberous sclerosis proteins 1 and 2, respectively; mTORC1, mechanistic target of rapamycin complex 1; Adora2a, adenosine A2a receptor; AC, adenylate cyclase; GPP or GDP, guanosine pyrophosphate or diphosphate; GTP, guanosine triphosphate; Rag A–D, ras-related GTP binding proteins A–D; Rheb, ras homolog enriched in brain; FKBP, FK506 binding protein; ULK1, Unc-51–like autophagy activating kinase 1; α, β, γ-subunits of the trimeric G-coupled protein; ATG13, autophagy-related 13 protein; FIP200, focal adhesion kinase family interacting protein (200 kDa); PRAS40, proline-rich Akt substrate (40 kDa); Prod1, proline dehydrogenase 1 protein; AMPK, adenosine monophosphate–activated kinase; PP2A, protein phosphatase 2a; LKB1, liver kinase B1 tumor suppressor protein; CAB39, calcium binding protein 39. (The color version of this figure is available in the online edition.)

Text mining of the figure suggests these Homo sapiens genes: ABAT, AVP, VEGFA, TBP, IGFBP3, IGF1, SNCA, PTEN, CAB39, CS, BCL2, TSC2, ATG13, PRODH, RHEB, GIP
